Increase, Oxidative Stress leads to Activated ANG/Tie2 pathway
Key event relationship 3280, AOP-Wiki
Upstream event: Increase, Oxidative Stress
Downstream event: Activated ANG/Tie2 pathway

Part of:
- The AOP framework on ROS-mediated oxidative stress induced vascular disrupting effects (AOP 511)